RPAP2 (RNA polymerase II associated protein 2)
Homo sapiens, DEPOD

Protein substrates and sites (1):
- POLR2A (RNA polymerase II subunit A): Ser-1619,Ser-1647,Ser-1661,Ser-1675,Ser-1689,Ser-1703,Ser-1717,Ser-1731,Ser-1766,Ser-1794 SYSPTsPSYSP (in vitro and in vivo); PMID 22137580
